Possible Homo sapiens genes, matched automatically to the figure's text: CHD6, SYNE1, ANK2, ATM, LRP2, ANK3, FAT4, BRPF1, STAG2, LAMA4, NKD1, EP300, CSMD3, TP53, PTPRU, RB1, EGFR, CUBN, PI3, SRRM2, TRRAP, GART, DDX1, KDM6A, WDR12, RPS11, AHNAK

Caption: A, The third most significant network (Fisher's Exact Test, p<10-42) constructed by IPA from genes with confirmed somatic mutations in BC, including KDM6A and RB1 (highlighted in blue). The number of independently identified mutations is listed above each respective gene. Evidence of direct (solid lines) or indirect (dashed lines) relationships between gene products is shown. Colored genes indicate decreased (green) or increased (red) gene expression in tumors compared to normal bladder samples in at least two out of three patient cohorts (FDR < 5%). B, The network was created using the co-mutation rate and the frequency of mutation to plot the mutations in 3D space. The size of each gene (node) is representative of the times it was mutated in different tumors. The connection lines (edges) in the network indicate whether the genes were found mutated together in the same tumor, with the length and thickness of each line shorter and wider with an increasing co-mutation rate. The nodes and edges of our model have been filtered to show only those genes found mutated in five or more tumors and edges between genes that were mutated together more than once. Node color corresponds to a gene's relative centrality score, with genes closer to the center of the network red and genes farther away turning to yellow then green at the periphery.
Paper: CCR-14-0330R1: Concurrent Alterations in TERT, KDM6A, and the BRCA Pathway in Bladder Cancer. Michael L. Nickerson, et al. Clin Cancer Res. ;20(18):4935-4948. PMC4166537, F4
Pathway figure: CCR-14-0330R1: Concurrent Alterations in TERT, KDM6A, and the BRCA Pathway in Bladder Cancer
